Ligand: Pros1
Organism: Mus musculus
Protein name: Vitamin K-dependent protein S

Receptors in cell-cell communication lists:
1. Axl (Tyrosine-protein kinase receptor UFO): listed by Baccin 2020, Cain 2020, CellChatDB v2, CellTalkDB, ConnectomeDB2025, Ding 2016, LIANA mouse consensus, NicheNet v1, OmniPath ligrecextra, Skelly 2018; PROS signalling; secreted signaling; inferred from the human pair; stimulation; secreted ligand; curators' verdict: correct; PMID 29531161, 7867073
2. Tyro3 (Tyrosine-protein kinase receptor TYRO3): listed by Baccin 2020, Cain 2020, CellChatDB v2, CellTalkDB, ConnectomeDB2025, Ding 2016, LIANA mouse consensus, NicheNet v1, OmniPath ligrecextra, Skelly 2018; PROS signalling; secreted signaling; stimulation; secreted ligand; curators' verdict: correct; PMID 30501104, 7867073, 25074926, 8641360, 25568918
3. Mertk (Tyrosine-protein kinase Mer): listed by CellChatDB v2, CellTalkDB, ConnectomeDB2025, LIANA mouse consensus, NicheNet v1; PROS signalling; secreted signaling; inferred from the human pair; predicted; PMID 34631419, 27049947, 31266785, 29871951, 25074926
4. F5 (Coagulation factor V): listed by Ding 2016
5. F8 (Coagulation factor VIII): listed by Ding 2016
6. Rpsa (Small ribosomal subunit protein uS2): listed by NicheNet v1; predicted